IRF4
Organism: Homo sapiens
Identifier: Q15306
Protein name: Interferon regulatory factor 4

Regulation collected from pathway and interaction resources:
- ATM (Serine-protein kinase ATM) acts on IRF4 [SPIKE; PMID 17525332]
- ROCK2 (Rho-associated protein kinase 2) activates IRF4 [SIGNOR, iPTMnet; PMID 20697158]
- SRC (Proto-oncogene tyrosine-protein kinase Src) activates IRF4 [SIGNOR; PMID 23804646]
- Signalling regulators without a cited paper, each activates IRF4: CD40LG, IL2RG, IL4, IL4R, JAK1, JAK3 [Wang]
- NFKB1 (Nuclear factor NF-kappa-B p105 subunit) induces transcription of IRF4 [ExTRI, HOCOMOCO, ReMap, RegNetwork, TRED, TRRUST, DoRothEA confidence A; PMID 12218129, 16272311, 17018379]
- NFKB1 complex induces transcription of IRF4 [ExTRI, TRRUST; PMID 16272311, 17018379]
- NFKB1+NFKB2 complex induces transcription of IRF4 [ExTRI, TRRUST; PMID 16272311, 17018379]
- NFKB1+REL complex induces transcription of IRF4 [ExTRI, TRRUST; PMID 16272311, 17018379]
- NFKB1+RELA complex induces transcription of IRF4 [ExTRI, TRRUST; PMID 16272311, 17018379]
- NFKB1+RELB complex induces transcription of IRF4 [ExTRI, TRRUST; PMID 16272311, 17018379]
- NFKB2 complex induces transcription of IRF4 [ExTRI, TRRUST; PMID 16272311, 17018379]
- NFKB2+REL complex induces transcription of IRF4 [ExTRI, TRRUST; PMID 16272311, 17018379]
- NFKB2+RELA complex induces transcription of IRF4 [ExTRI, TRRUST; PMID 16272311, 17018379]
- NFKB2+RELB complex induces transcription of IRF4 [ExTRI, TRRUST; PMID 16272311, 17018379]
- REL complex induces transcription of IRF4 [ExTRI, TRRUST; PMID 16272311, 17018379]
- RELA complex induces transcription of IRF4 [ExTRI, TRRUST; PMID 16272311, 17018379]
- RELA+RELB complex induces transcription of IRF4 [ExTRI, TRRUST; PMID 16272311, 17018379]
- RELB complex induces transcription of IRF4 [ExTRI, TRRUST; PMID 16272311, 17018379]
- REL+RELA complex induces transcription of IRF4 [ExTRI, TRRUST; PMID 16272311, 17018379]
- REL+RELB complex induces transcription of IRF4 [ExTRI, TRRUST; PMID 16272311, 17018379]
- AR (Androgen receptor) regulates transcription of IRF4 [HTRIdb; PMID 20610535]
- BATF (Basic leucine zipper transcriptional factor ATF-like) induces transcription of IRF4 [Pavlidis2021, ReMap, DoRothEA confidence D; PMID 26278622]
- BCL6 (B-cell lymphoma 6 protein) represses transcription of IRF4 [HOCOMOCO, ReMap, TRRUST, DoRothEA confidence A; PMID 10601358]
- BCOR (BCL-6 corepressor) induces transcription of IRF4 [IntAct; PMID 27505670]
- CEBPB (CCAAT/enhancer-binding protein beta) induces transcription of IRF4 [ENCODE-distal, TRRUST, DoRothEA confidence D; PMID 19717648]
- FOXO1 (Forkhead box protein O1) induces transcription of IRF4 [Pavlidis2021; PMID 29339772]
- FOXP3 (Forkhead box protein P3) regulates transcription of IRF4 [HTRIdb; PMID 20554955]
- KDM6B (Lysine-specific demethylase 6B) induces transcription of IRF4 [SIGNOR; PMID 22025054]
- MAF (Transcription factor Maf) induces transcription of IRF4 [Pavlidis2021, ReMap, DoRothEA confidence D; PMID 26278622]
- RELA (Transcription factor p65) induces transcription of IRF4 [RegNetwork, TRED, TRRUST, DoRothEA confidence A; PMID 17018379]
- STAT6 (Signal transducer and activator of transcription 6) induces transcription of IRF4 [ARACNe-GTEx, TRRUST, DoRothEA confidence D; PMID 10601358]
- Transcription factors without a cited paper, each regulates transcription of IRF4: E2F1 [PAZAR, RegNetwork, TRED, DoRothEA confidence A]
- hsa-miR-125b targets the mRNA of IRF4 [miRTarBase; PMID 20497960]
- Phosphorylation at Ser447 by ROCK2 [SIGNOR; PMID 20697158]
- Phosphorylation at Ser448 by ROCK2 [SIGNOR; PMID 20697158]
- Binding partners, no direction known: BCL6 [HINT, HPRD, InnateDB, Wang; PMID 10601358, 11342629, 17785208, 38164749]; FKBP4 [HPRD, InnateDB, SPIKE; PMID 10714679, 16189514]; IRF4 [HINT, InnateDB; PMID 17785208, 18568025, 34196610, 37683642]; MYD88 [HPRD, InnateDB; PMID 16236719, 18188453, 24670424]; NFATC2 [HPRD, Wang; PMID 11956291]; PRDM1 [HPRD, SPIKE; PMID 11342629, 16713569]; SPI1 [BioGRID, HINT, HPRD, Lit-BM-17; PMID 10022840, 12372320, 16272311]; SPIB [HPRD, SPIKE; PMID 10196196, 16189514]; STAT6 [HINT, HPRD, InnateDB; PMID 10601358, 11342629, 16272311]; TRAF2 [HPRD, SPIKE; PMID 16189514, 16713569]

Intercellular roles and location: intracellular, intracellular intercellular related
SIGNOR pathways: Macrophage polarization